Text mining of the figure suggests these Homo sapiens genes: DHCR24, DHCR7, PLXNA3

Caption: Experimental and Estimated Propagation Rate Constants for the Peroxidation of Sterols on the Cholesterol Biosynthesis Pathway. Experimental rate constants are in Bold, estimated rate constants are in [brackets]. Values are in units of M−1 s−1.
Paper: Propagation Rate Constants for the Peroxidation of Sterols on the Biosynthetic Pathway to Cholesterol. Connor R. Lamberson, et al. Chem Phys Lipids. ;207(Pt B):51-58. PMC5933445, F6
Pathway figure: Experimental and Estimated Propagation Rate Constants for the Peroxidation of Sterols on the Cholesterol Biosynthesis Pathway
